Relations between molecules in a Homo sapiens pathway from HumanCyc.
Pathway Commons derived these pairs by rule from the database's reactions. Any PMIDs belong to those reactions, and may not test the pair.

- Each of 2-amino-3-(4-chlorophenyl)propanoic acid, L-tryptophan zwitterion affects TPH1 [PMID 7986090].
- Each of (1S)-N-(1,3-benzodioxol-5-yl)-1-(hydroxymethyl)-7-methoxy-9-methyl-1'-spiro[2,3-dihydro-1H-pyrido[3,4-b]indole-4,4'-piperidine]carboxamide, chloride, pyridoxal 5'-phosphate(2-) affects KMO [PMID 9237672, 10672018].
- 3-hydroxybenzoate affects HAAO [PMID 7514594, 12007609].
- Each of kynurenic acid, iron(3+), quinolinate(2-), picolinate, cobalt(2+), chromium(3+) affects ACMSD [PMID 12140278, 17288562].
- iron(2+) affects ACMSD [PMID 12140278, 17288562]; TPH1 [PMID 7986090].
- sodium(1+) affects ACAT1 [PMID 17371050].
- potassium(1+) affects ACAT1 [PMID 5725512, 8487503, 17371050].
- Each of zinc(2+), cadmium(2+) affects ACMSD [PMID 12140278, 17288562]; HAAO [PMID 12007609].
- AANAT catalyses a step that precedes the step catalysed by ACAT1 [PMID 5725512, 10722724, 13084583, 17371050]; ACAT2 [PMID 8661026, 10722724, 13084583, 15733928]; ASMT [PMID 7989373, 8397829, 8661026, 10722724, 20688166]; DHTKD1 [PMID 10722724, 13084583, 23141293]; SULT1A1, UGT2B11 [PMID 10722724]; SULT1A2 [PMID 447677, 10722724].
- ACAT1 catalyses a step that precedes the step catalysed by AANAT [PMID 5725512, 10722724, 13084583, 17371050]; ACAT2 [PMID 5725512, 15733928, 17371050]; DHTKD1 [PMID 2188967, 9727038, 11752427, 15946682, 17371050, 20167786 and 2 more].
- ACAT2 catalyses a step that precedes the step catalysed by AANAT [PMID 8661026, 10722724, 13084583, 15733928]; ACAT1 [PMID 5725512, 15733928, 17371050]; DHTKD1 [PMID 15733928, 23141293].
- ACMSD catalyses a step that precedes the step catalysed by ALDH8A1 [PMID 12140278, 17288562, 29703752].
- ADH1B catalyses a step that precedes the step catalysed by SULT1A1, UGT2B11 [PMID 10336614]; SULT1A2 [PMID 447677, 10336614].
- ADH6 catalyses a step that precedes the step catalysed by SULT1A1, UGT2B11; SULT1A2 [PMID 447677].
- AFMID catalyses a step that precedes the step catalysed by KMO [PMID 9237672, 10672018, 12007602]; KYNU [PMID 9180257].
- ASMT catalyses a step that precedes the step catalysed by CYP1A2, CYP1B1, CYP2C19 [PMID 8397829, 15616152, 20688166]; CYP2A6, CYP2S1, CYP2U1, CYP4X1 [PMID 20688166]; POR [PMID 15616152, 20688166].
- CYP1A2 catalyses a step that precedes the step catalysed by SULT1A1 [PMID 11181495, 12067565, 15616152, 16167840, 17279779, 17909072 and 4 more]; SULT1A2 [PMID 447677, 15616152, 16167840, 17279779, 17909072, 20192249 and 1 more].
- CYP1B1 catalyses a step that precedes the step catalysed by SULT1A1 [PMID 11181495, 12067565, 15616152, 17279779, 17293380, 19666078 and 2 more]; SULT1A2 [PMID 447677, 15616152, 17279779, 26940682].
- CYP2A6 catalyses a step that precedes the step catalysed by ASMT [PMID 20688166]; SULT1A1 [PMID 10616189, 11181495, 11376561, 11393269, 11927840, 12401345 and 3 more]; SULT1A2 [PMID 447677]; UGT2B11 [PMID 1352209, 2249376, 2362266, 3557628, 8301571, 8627511 and 2 more].
- CYP2C19 catalyses a step that precedes the step catalysed by ASMT [PMID 15616152, 20688166]; SULT1A1 [PMID 9714305, 11181495, 12067565, 15616152, 16517757, 17279779 and 3 more]; SULT1A2 [PMID 447677, 15616152, 17279779, 26940682]; UGT2B11 [PMID 15616152].
- Each of CYP2S1, CYP2U1, CYP4X1 catalyses a step that precedes the step catalysed by ASMT [PMID 20688166]; SULT1A1; SULT1A2 [PMID 447677]; UGT2B11 [PMID 1352209, 2249376, 2362266, 3557628, 8301571, 13872096 and 1 more].
- DDC catalyses a step that precedes the step catalysed by AANAT [PMID 1540578, 2590185, 8661026, 10722724, 14466899]; MAOA [PMID 1540578, 2590185, 2764901, 4091266, 6408492, 8211186 and 3 more]; MAOB [PMID 4091266, 16402116]; SULT1A3 [PMID 1540578, 2590185, 3860259, 4091266, 6139755, 6770210 and 5 more].
- DHTKD1 catalyses a step that precedes the step catalysed by GCDH [PMID 2188967, 9727038, 11705404, 11752427, 15274622, 15946682 and 2 more].
- GCDH catalyses a step that precedes the step catalysed by ECHS1 [PMID 7558027, 9073515, 11705404].
- HAAO catalyses a step that precedes the step catalysed by ACMSD [PMID 7514594, 12007609, 12140278, 17288562].
- IDO1 catalyses a step that precedes the step catalysed by AFMID [PMID 26687, 1907934, 8666386, 11469796, 12007602, 12766158 and 3 more].
- IDO2 catalyses a step that precedes the step catalysed by AFMID [PMID 26687, 1907934, 8666386, 11469796, 12007602, 16477023 and 1 more].
- KMO catalyses a step that precedes the step catalysed by KYNU [PMID 9180257, 9237672, 10672018].
- KYNU catalyses a step that precedes the step catalysed by HAAO [PMID 7514594, 9180257, 12007609].
- MAOA catalyses a step that precedes the step catalysed by ADH1B [PMID 3466164, 8920635, 9653080, 10336614, 11812236, 15035803]; ADH6 [PMID 3466164, 8920635, 9653080, 11812236, 15035803]; ALDH2 [PMID 3526948, 4156831, 8605195, 10631996, 11134050, 11812236]; ALDH3A2 [PMID 3996536, 4156831, 8920635, 9653080, 9884322, 9924972 and 5 more].
- MAOB catalyses a step that precedes the step catalysed by AKR1A1 [PMID 4156831, 8255365, 8920635, 9653080, 9924972, 10389141 and 8 more]; ALDH3A2 [PMID 3996536, 4156831, 8920635, 9653080, 9884322, 9924972 and 5 more].
- NMNAT1 catalyses a step that precedes the step catalysed by NADSYN1 [PMID 11027696, 12547821].
- NMNAT2 catalyses a step that precedes the step catalysed by NADSYN1 [PMID 12359228, 12547821, 12574164, 14516279, 16118205, 17402747].
- NMNAT3 catalyses a step that precedes the step catalysed by NADSYN1 [PMID 12547821, 12574164, 14516279, 17402747].
- POR catalyses a step that precedes the step catalysed by ASMT [PMID 15616152, 20688166]; SULT1A1, UGT2B11 [PMID 15616152]; SULT1A2 [PMID 447677, 15616152].
- QPRT catalyses a step that precedes the step catalysed by NMNAT1 [PMID 11027696, 17868694]; NMNAT2 [PMID 9473669, 12359228, 14516279, 16118205, 17402747, 17868694]; NMNAT3 [PMID 17402747, 17868694].
- TDO2 catalyses a step that precedes the step catalysed by AFMID [PMID 26687, 1907934, 8666386, 11469796, 12007602, 16477023 and 3 more].
- TPH1 catalyses a step that precedes the step catalysed by DDC [PMID 1540578, 2590185, 7986090, 10872454, 12379098, 12511643 and 1 more].
- TPH2 catalyses a step that precedes the step catalysed by DDC [PMID 1540578, 2590185, 10872454, 12379098, 12511643, 14466899 and 1 more].
- (6R)-5,6,7,8-tetrahydrobiopterin is consumed under control of TPH1 [PMID 7986090]; TPH2 [PMID 12511643, 19816759].
- melatonin is consumed under control of CYP1A2 [PMID 15616152, 15626586, 15824912, 17565714, 22634058, 25623066]; CYP1B1, CYP2C19, POR [PMID 15616152]; CYP2A6, CYP2S1, CYP2U1, CYP4X1.
- N-acetylserotonin is consumed under control of ASMT [PMID 7989373, 8397829, 20688166]; SULT1A1, UGT2B11; SULT1A2 [PMID 447677].
- indol-3-ylacetaldehyde is consumed under control of AKR1A1; ALDH3A2 [PMID 9884322, 18983992, 18983993].
- 5-methoxytryptamine is consumed under control of MAOA [PMID 11812236].
- 6-hydroxymelatonin is consumed under control of SULT1A1; SULT1A2 [PMID 447677].
- Each of quinolinate(2-), 5-O-phosphonato-alpha-D-ribofuranosyl diphosphate(5-) is consumed under control of QPRT [PMID 9473669, 17868694].
- serotonin(1+) is consumed under control of AANAT [PMID 8661026, 10722724]; MAOA [PMID 2764901, 6408492, 8211186, 8920635, 9653080, 11134050 and 2 more]; SULT1A3 [PMID 17908235].
- 3-hydroxyanthranilate is consumed under control of HAAO [PMID 7514594, 12007609].
- (5-hydroxyindol-3-yl)acetaldehyde is consumed under control of ADH1B [PMID 10336614]; ADH6, ALDH3A2; ALDH2 [PMID 3526948, 8778744, 11306106, 17010132].
- acetoacetyl-CoA(4-) is consumed under control of ACAT1 [PMID 3709573, 17371050]; ACAT2 [PMID 15733928].
- coenzyme A(4-) is consumed under control of ACAT1 [PMID 676035, 3709573, 5725512, 8584017, 17371050]; ACAT2 [PMID 8584017, 15733928]; DHTKD1 [PMID 2188967, 9727038, 11752427, 15946682, 23141293].
- acetyl-CoA(4-) is consumed under control of AANAT [PMID 8661026, 10722724, 13084583]; ACAT1 [PMID 676035, 17371050, 20167786, 34289383]; ACAT2 [PMID 7911016, 9380443, 11108725, 15733928].
- crotonoyl-CoA(4-) is consumed under control of ECHS1 [PMID 7558027, 9073515, 13295248].
- trans-4-carboxybut-2-enoyl-CoA(5-) is consumed under control of GCDH [PMID 11705404].
- glutaryl-CoA(5-) is consumed under control of GCDH [PMID 11705404, 15274622, 18775954].
- 2-aminomuconate 6-semialdehyde(1-) is consumed under control of ALDH8A1 [PMID 29703752].
- 2-oxoadipate(2-) is consumed under control of DHTKD1 [PMID 2188967, 9727038, 11752427, 15946682, 23141293].
- nicotinate D-ribonucleotide(2-) is consumed under control of NMNAT1 [PMID 11027696, 12574164]; NMNAT2 [PMID 12359228, 12574164, 14516279]; NMNAT3 [PMID 12574164, 14516279, 17402747].
- tryptaminium is consumed under control of MAOB [PMID 8920635, 9653080, 9924972, 15035803, 16402116].
- L-tryptophan zwitterion is consumed under control of DDC [PMID 4091266]; IDO1 [PMID 26687, 1907934, 8666386, 11469796, 12766158, 16477023 and 2 more]; IDO2 [PMID 26687, 1907934, 8666386, 11469796, 16477023, 17671174]; TDO2 [PMID 26687, 1907934, 8666386, 11469796, 16477023, 17671174 and 2 more]; TPH1 [PMID 7986090, 10872454, 12379098, 12511643]; TPH2 [PMID 10872454, 12379098, 12511643, 19816759].
- L-kynurenine zwitterion is consumed under control of KMO [PMID 9237672, 10672018].
- UDP-alpha-D-glucuronate(3-) is consumed under control of UGT2B11 [PMID 1339448, 1352209, 2229315, 2249376, 2627761, 3090812 and 19 more].
- 3-hydroxy-L-kynurenine zwitterion is consumed under control of KYNU [PMID 9180257].
- 5-hydroxy-L-tryptophan zwitterion is consumed under control of DDC [PMID 1540578, 2590185, 14466899].
- 3'-phosphonato-5'-adenylyl sulfate(4-) is consumed under control of SULT1A1 [PMID 6950087, 8126143, 8697101, 9034160, 9463486, 9566739 and 11 more]; SULT1A2 [PMID 447677, 8697101, 9566739, 9852044, 11154739, 11535246 and 3 more]; SULT1A3 [PMID 3860259, 6139755, 6770210, 6950087, 8126143, 9463486 and 11 more].
- Each of L-glutamine zwitterion, deamido-NAD(2-) is consumed under control of NADSYN1 [PMID 12547821].
- N-formyl-L-kynurenine zwitterion is consumed under control of AFMID.
- S-adenosyl-L-methionine zwitterion is consumed under control of ASMT [PMID 7989373, 20688166].
- 5-Hydroxytryptophol is consumed under control of SULT1A1 [PMID 11181495]; SULT1A2 [PMID 447677]; UGT2B11.
- cis,cis-2-amino-3-(3-oxoprop-1-enyl)but-2-enedioate is consumed under control of ACMSD [PMID 12140278, 17288562].
- (6R)-5,6,7,8-tetrahydrobiopterin is used to produce 5-hydroxy-L-tryptophan zwitterion.
- acceptor is used to produce hydrogen donor [PMID 423207, 1976062, 8301571, 14004224, 14257634, 15734728]; 5-methoxyindole-3-acetic acid.
- hydrogen peroxide is used to produce N-gamma-Acetyl-N-2-Formyl-5-Methoxykynurenamine.
- 5-Methoxyindoleacetaldehyde is used to produce 5-Methoxytryptophol, 5-methoxyindole-3-acetic acid, acceptor, hydrogen donor.
- melatonin is used to produce 5-methoxytryptamine, N-acetylserotonin, acetate, formaldehyde; N-gamma-Acetyl-N-2-Formyl-5-Methoxykynurenamine [PMID 4814344, 12044950]; 6-hydroxymelatonin [PMID 12044950, 15616152].
- hydrogen donor is used to produce acceptor [PMID 3107223, 3931955, 6406469, 9378846, 10027795, 11050152 and 4 more]; 5-Methoxytryptophol.
- N-acetylserotonin is used to produce melatonin [PMID 7989373, 8397829]; S-adenosyl-L-homocysteine zwitterion [PMID 7989373]; UDP(3-), adenosine 3',5'-bismonophosphate(4-).
- indol-3-ylacetaldehyde is used to produce tryptophol; indole-3-acetate [PMID 6377948, 9884322, 18983992, 18983993].
- N-gamma-Acetyl-N-2-Formyl-5-Methoxykynurenamine is used to produce N-acetyl-5-methoxykynuramine, formate [PMID 12044950].
- 5-methoxytryptamine is used to produce 5-Methoxyindoleacetaldehyde, ammonium, hydrogen peroxide.
- 6-hydroxymelatonin is used to produce adenosine 3',5'-bismonophosphate(4-), synephrinium.
- quinolinate(2-) is used to produce nicotinate D-ribonucleotide(2-).
- serotonin(1+) is used to produce 8-oxoadenine, adenosine 3',5'-bismonophosphate(4-); (5-hydroxyindol-3-yl)acetaldehyde, ammonium, hydrogen peroxide [PMID 2764901, 6408492, 8920635, 9653080, 11134050, 15035803]; N-acetylserotonin, coenzyme A(4-) [PMID 8661026].
- L-cysteine zwitterion is used to produce [2-hydroxy-3-(phenoxycarbonyl)phenyl]oxidanesulfonic acid.
- 3-hydroxyanthranilate is used to produce cis,cis-2-amino-3-(3-oxoprop-1-enyl)but-2-enedioate [PMID 7514594].
- (5-hydroxyindol-3-yl)acetaldehyde is used to produce (5-hydroxyindol-3-yl)acetate, [2-hydroxy-3-(phenoxycarbonyl)phenyl]oxidanesulfonic acid; 5-Hydroxytryptophol [PMID 10336614].
- acetoacetyl-CoA(4-) is used to produce acetyl-CoA(4-) [PMID 3709573].
- coenzyme A(4-) is used to produce acetyl-CoA(4-) [PMID 238571, 676035, 1121274, 1127438, 1358203, 1371749 and 117 more]; glutaryl-CoA(5-) [PMID 2188967, 9620315, 9727038, 11752427, 15946682, 16602100].
- acetyl-CoA(4-) is used to produce N-acetylserotonin [PMID 8661026]; acetoacetyl-CoA(4-) [PMID 3709573, 7911016, 9380443, 11108725]; coenzyme A(4-) [PMID 34392, 676035, 1121274, 1127438, 1339386, 1358203 and 233 more].
- (S)-3-hydroxybutanoyl-CoA(4-) is used to produce acetoacetyl-CoA(4-).
- crotonoyl-CoA(4-) is used to produce (S)-3-hydroxybutanoyl-CoA(4-).
- trans-4-carboxybut-2-enoyl-CoA(5-) is used to produce crotonoyl-CoA(4-).
- glutaryl-CoA(5-) is used to produce trans-4-carboxybut-2-enoyl-CoA(5-).
- 2-aminomuconate 6-semialdehyde(1-) is used to produce (2Z,4E)-2-ammoniomuconate(1-).
- 2-oxoadipate(2-) is used to produce glutaryl-CoA(5-) [PMID 2188967, 9727038, 11752427, 15946682].
- nicotinate D-ribonucleotide(2-) is used to produce deamido-NAD(2-).
- tryptaminium is used to produce ammonium, hydrogen peroxide, indol-3-ylacetaldehyde [PMID 8920635, 9653080, 9924972, 15035803].
- L-tryptophan zwitterion is used to produce N-formyl-L-kynurenine zwitterion, tryptaminium; 5-hydroxy-L-tryptophan zwitterion [PMID 10872454, 12379098, 12511643].
- L-kynurenine zwitterion is used to produce 3-hydroxy-L-kynurenine zwitterion.
- 5-O-phosphonato-alpha-D-ribofuranosyl diphosphate(5-) is used to produce nicotinate D-ribonucleotide(2-) [PMID 17604275].
- UDP-alpha-D-glucuronate(3-) is used to produce 5-Hydroxytryptophol glucuronide; UDP(3-) [PMID 1339448, 1352209, 1503811, 2229315, 2249376, 2627761 and 65 more].
- 3-hydroxy-L-kynurenine zwitterion is used to produce 3-hydroxyanthranilate, L-alanine zwitterion.
- 5-hydroxy-L-tryptophan zwitterion is used to produce serotonin(1+) [PMID 1540578, 2590185].
- 3'-phosphonato-5'-adenylyl sulfate(4-) is used to produce 8-oxoadenine, synephrinium; adenosine 3',5'-bismonophosphate(4-) [PMID 1147079, 1330860, 1554716, 1588921, 1898735, 1899619 and 116 more].
- L-glutamine zwitterion is used to produce L-glutamate(1-) [PMID 762062, 1460020, 2564390, 3214421, 4348202, 4684686 and 16 more]; adenosine 5'-monophosphate(2-) [PMID 2564390, 7706277, 8078941, 8089153, 12547821, 23816837].
- deamido-NAD(2-) is used to produce L-glutamate(1-), adenosine 5'-monophosphate(2-).
- N-formyl-L-kynurenine zwitterion is used to produce L-kynurenine zwitterion, formate.
- S-adenosyl-L-methionine zwitterion is used to produce melatonin [PMID 7989373]; S-adenosyl-L-homocysteine zwitterion [PMID 14705, 657528, 1508200, 1556110, 2585022, 2758725 and 350 more].
- (3E)-2-oxohex-3-enedioate is used to produce 2-oxoadipate(2-).
- (2Z,4E)-2-ammoniomuconate(1-) is used to produce (3E)-2-oxohex-3-enedioate, ammonium.
- 5-Hydroxytryptophol is used to produce 5-Hydroxytryptophol glucuronide, UDP(3-), adenosine 3',5'-bismonophosphate(4-).
- cis,cis-2-amino-3-(3-oxoprop-1-enyl)but-2-enedioate is used to produce 2-aminomuconate 6-semialdehyde(1-), quinolinate(2-) [PMID 12140278].
- AANAT controls production of N-acetylserotonin [PMID 8661026, 10722724]; coenzyme A(4-) [PMID 8661026, 10722724, 13084583].
- ACAT1 controls production of acetoacetyl-CoA(4-) [PMID 17371050]; coenzyme A(4-) [PMID 676035, 17371050, 20167786, 34289383]; acetyl-CoA(4-) [PMID 676035, 3709573, 5725512, 17371050].
- ACAT2 controls production of acetoacetyl-CoA(4-), coenzyme A(4-) [PMID 7911016, 9380443, 11108725, 15733928]; acetyl-CoA(4-) [PMID 15733928].
- ACMSD controls production of 2-aminomuconate 6-semialdehyde(1-) [PMID 12140278, 17288562].
- ADH1B controls production of 5-Hydroxytryptophol [PMID 10336614].
- ADH6 controls production of 5-Hydroxytryptophol.
- AFMID controls production of formate [PMID 12007602]; L-kynurenine zwitterion.
- AKR1A1 controls production of tryptophol.
- ALDH2 controls production of (5-hydroxyindol-3-yl)acetate [PMID 3526948].
- ALDH3A2 controls production of indole-3-acetate [PMID 9884322, 18983992, 18983993]; (5-hydroxyindol-3-yl)acetate.
- ALDH8A1 controls production of (2Z,4E)-2-ammoniomuconate(1-) [PMID 29703752].
- ASMT controls production of melatonin [PMID 7989373, 8397829, 20688166]; S-adenosyl-L-homocysteine zwitterion [PMID 7989373, 20688166].
- Each of CYP1A2, CYP1B1 controls production of 6-hydroxymelatonin [PMID 15616152].
- Each of CYP2A6, CYP2S1, CYP2U1, CYP4X1 controls production of 6-hydroxymelatonin, N-acetylserotonin, formaldehyde.
- Each of CYP2C19, POR controls production of N-acetylserotonin, formaldehyde [PMID 15616152].
- DDC controls production of serotonin(1+) [PMID 1540578, 2590185, 14466899]; tryptaminium [PMID 4091266].
- DHTKD1 controls production of glutaryl-CoA(5-) [PMID 2188967, 9727038, 11752427, 15946682, 23141293].
- ECHS1 controls production of (S)-3-hydroxybutanoyl-CoA(4-).
- GCDH controls production of crotonoyl-CoA(4-) [PMID 11705404, 15274622, 18775954]; trans-4-carboxybut-2-enoyl-CoA(5-) [PMID 11705404].
- HAAO controls production of cis,cis-2-amino-3-(3-oxoprop-1-enyl)but-2-enedioate [PMID 7514594, 12007609].
- IDO1 controls production of N-formyl-L-kynurenine zwitterion [PMID 12766158, 18274832].
- IDO2 controls production of N-formyl-L-kynurenine zwitterion [PMID 17671174].
- KMO controls production of 3-hydroxy-L-kynurenine zwitterion [PMID 9237672, 10672018].
- KYNU controls production of 3-hydroxyanthranilate, L-alanine zwitterion [PMID 9180257].
- MAOA controls production of hydrogen peroxide [PMID 2764901, 3996536, 4156831, 4398930, 6408492, 8211186 and 12 more]; 5-Methoxyindoleacetaldehyde [PMID 11812236]; ammonium [PMID 2764901, 3996536, 4156831, 6408492, 8255365, 8920635 and 9 more]; (5-hydroxyindol-3-yl)acetaldehyde [PMID 2764901, 6408492, 8920635, 9653080, 11134050, 11812236 and 1 more].
- MAOB controls production of hydrogen peroxide [PMID 3996536, 4016087, 4156831, 6788990, 8255365, 8920635 and 9 more]; indol-3-ylacetaldehyde [PMID 8920635, 9653080, 9924972, 15035803, 16402116, 26686552]; ammonium [PMID 3996536, 4156831, 8255365, 8920635, 9653080, 9924972 and 7 more].
- NADSYN1 controls production of L-glutamate(1-), adenosine 5'-monophosphate(2-) [PMID 12547821].
- NMNAT1 controls production of deamido-NAD(2-) [PMID 11027696].
- NMNAT2 controls production of deamido-NAD(2-) [PMID 12359228].
- NMNAT3 controls production of deamido-NAD(2-) [PMID 17402747].
- QPRT controls production of nicotinate D-ribonucleotide(2-) [PMID 17868694].
- SULT1A1 controls production of adenosine 3',5'-bismonophosphate(4-) [PMID 6950087, 8126143, 8697101, 9034160, 9463486, 9566739 and 11 more]; synephrinium.
- SULT1A2 controls production of adenosine 3',5'-bismonophosphate(4-) [PMID 447677, 8697101, 9566739, 9852044, 11154739, 11535246 and 3 more]; synephrinium [PMID 447677].
- SULT1A3 controls production of 8-oxoadenine [PMID 17908235]; adenosine 3',5'-bismonophosphate(4-) [PMID 3860259, 6139755, 6770210, 6950087, 8126143, 9463486 and 11 more].
- TDO2 controls production of N-formyl-L-kynurenine zwitterion [PMID 18027945, 18370401].
- TPH1 controls production of 5-hydroxy-L-tryptophan zwitterion [PMID 7986090, 10872454, 12379098, 12511643].
- TPH2 controls production of 5-hydroxy-L-tryptophan zwitterion [PMID 10872454, 12379098, 12511643, 19816759].
- UGT2B11 controls production of 5-Hydroxytryptophol glucuronide; UDP(3-) [PMID 1339448, 1352209, 2229315, 2249376, 2627761, 3090812 and 17 more].
- (6R)-5,6,7,8-tetrahydrobiopterin reacts with L-tryptophan zwitterion.
- acceptor reacts with 5-Methoxyindoleacetaldehyde.
- hydrogen peroxide reacts with melatonin.
- 5-Methoxyindoleacetaldehyde reacts with hydrogen donor.
- N-acetylserotonin reacts with 3'-phosphonato-5'-adenylyl sulfate(4-), UDP-alpha-D-glucuronate(3-); S-adenosyl-L-methionine zwitterion [PMID 7989373].
- 6-hydroxymelatonin reacts with 3'-phosphonato-5'-adenylyl sulfate(4-).
- quinolinate(2-) reacts with 5-O-phosphonato-alpha-D-ribofuranosyl diphosphate(5-) [PMID 9473669].
- serotonin(1+) reacts with acetyl-CoA(4-) [PMID 8661026]; 3'-phosphonato-5'-adenylyl sulfate(4-).
- L-cysteine zwitterion reacts with (5-hydroxyindol-3-yl)acetaldehyde.
- acetoacetyl-CoA(4-) reacts with coenzyme A(4-) [PMID 3709573].
- coenzyme A(4-) reacts with 2-oxoadipate(2-) [PMID 2188967, 9727038, 11752427, 15946682].
- Each of UDP-alpha-D-glucuronate(3-), 3'-phosphonato-5'-adenylyl sulfate(4-) reacts with 5-Hydroxytryptophol.
- L-glutamine zwitterion reacts with deamido-NAD(2-).
- Found in complexes with one another: CYP2C19, POR.

Genes (43): AANAT, ACAT1, ACAT2, ACMSD, ADH1B, ADH6, AFMID, AKR1A1, ALDH2, ALDH3A2, ALDH8A1, ASMT, CYP1A2, CYP1B1, CYP2A6, CYP2C19, CYP2S1, CYP2U1, CYP4X1, DDC, DHTKD1, ECHS1, GCDH, HAAO, IDO1, IDO2, KMO, KYNU, MAOA, MAOB, NADSYN1, NMNAT1, NMNAT2, NMNAT3, POR, QPRT, SULT1A1, SULT1A2, SULT1A3, TDO2, TPH1, TPH2, UGT2B11
Small molecules (77): (1S)-N-(1,3-benzodioxol-5-yl)-1-(hydroxymethyl)-7-methoxy-9-methyl-1'-spiro[2,3-dihydro-1H-pyrido[3,4-b]indole-4,4'-piperidine]carboxamide; (2Z,4E)-2-ammoniomuconate(1-); (3E)-2-oxohex-3-enedioate; (5-hydroxyindol-3-yl)acetaldehyde; (5-hydroxyindol-3-yl)acetate; (6R)-5,6,7,8-tetrahydrobiopterin; (S)-3-hydroxybutanoyl-CoA(4-); 2-amino-3-(4-chlorophenyl)propanoic acid; 2-aminomuconate 6-semialdehyde(1-); 2-oxoadipate(2-); 3'-phosphonato-5'-adenylyl sulfate(4-); 3-hydroxy-L-kynurenine zwitterion; 3-hydroxyanthranilate; 3-hydroxybenzoate; 5-Hydroxytryptophol; 5-Hydroxytryptophol glucuronide; 5-Methoxyindoleacetaldehyde; 5-Methoxytryptophol; 5-O-phosphonato-alpha-D-ribofuranosyl diphosphate(5-); 5-hydroxy-L-tryptophan zwitterion; 5-methoxyindole-3-acetic acid; 5-methoxytryptamine; 6-hydroxymelatonin; 8-oxoadenine; L-alanine zwitterion; L-cysteine zwitterion; L-glutamate(1-); L-glutamine zwitterion; L-kynurenine zwitterion; L-tryptophan zwitterion; N-acetyl-5-methoxykynuramine; N-acetylserotonin; N-formyl-L-kynurenine zwitterion; N-gamma-Acetyl-N-2-Formyl-5-Methoxykynurenamine; S-adenosyl-L-homocysteine zwitterion; S-adenosyl-L-methionine zwitterion; UDP(3-); UDP-alpha-D-glucuronate(3-); [2-hydroxy-3-(phenoxycarbonyl)phenyl]oxidanesulfonic acid; acceptor; acetate; acetoacetyl-CoA(4-); acetyl-CoA(4-); adenosine 3',5'-bismonophosphate(4-); adenosine 5'-monophosphate(2-); ammonium; cadmium(2+); chloride; chromium(3+); cis,cis-2-amino-3-(3-oxoprop-1-enyl)but-2-enedioate; cobalt(2+); coenzyme A(4-); crotonoyl-CoA(4-); deamido-NAD(2-); formaldehyde; formate; glutaryl-CoA(5-); hydrogen donor; hydrogen peroxide; indol-3-ylacetaldehyde; indole-3-acetate; iron(2+); iron(3+); kynurenic acid; melatonin; nicotinate D-ribonucleotide(2-); picolinate; potassium(1+); pyridoxal 5'-phosphate(2-); quinolinate(2-); serotonin(1+); sodium(1+); synephrinium; trans-4-carboxybut-2-enoyl-CoA(5-); tryptaminium; tryptophol; zinc(2+)

Pathway: superpathway of L-tryptophan utilization